Mlck drome
Drosophila melanogaster, Phospho.ELM

Substrates and sites (1):
- Mlc2 (Myosin light chain 2): S66 RGSRKSKRAGSSVFSVFSQKQ; S67 GSRKSKRAGSSVFSVFSQKQI; PMID 7715706
